Organism: Yersinia pseudotuberculosis serotype O:3 (strain YPIII)

Sub-pathway: L-valine from pyruvate
Step 2 of 4: Ketol-acid reductoisomerase (NADP(+)), gene ilvC (YPK_4051), UniProt B1JQ26, EC 1.1.1.86
  (2R)-2,3-dihydroxy-3-methylbutanoate + NADP(+) = (2S)-2-acetolactate + NADPH + H(+) [RHEA:22068]
  (2R,3R)-2,3-dihydroxy-3-methylpentanoate + NADP(+) = (S)-2-ethyl-2-hydroxy-3-oxobutanoate + NADPH + H(+) [RHEA:13493]
  Cofactors: Mg(2+)
  Function: Involved in the biosynthesis of branched-chain amino acids (BCAA). Catalyzes an alkyl-migration followed by a ketol-acid reduction of (S)-2-acetolactate (S2AL) to yield (R)-2,3-dihydroxy-isovalerate. In the isomerase reaction, S2AL is rearranged via a Mg-dependent methyl migration to produce 3-hydroxy-3-methyl-2-ketobutyrate (HMKB). In the reductase reaction, this 2-ketoacid undergoes a metal-dependent reduction by NADPH to yield (R)-2,3-dihydroxy-isovalerate.
  Evidence for the pathway: by sequence model
Step 3 of 4: Dihydroxy-acid dehydratase, gene ilvD (YPK_4057), UniProt B1JQ32, EC 4.2.1.9
  (2R)-2,3-dihydroxy-3-methylbutanoate => 3-methyl-2-oxobutanoate + H2O [RHEA:24809]
  (2R,3R)-2,3-dihydroxy-3-methylpentanoate => (S)-3-methyl-2-oxopentanoate + H2O [RHEA:27694]
  Cofactors: [2Fe-2S] cluster, Mg(2+)
  Function: Functions in the biosynthesis of branched-chain amino acids. Catalyzes the dehydration of (2R,3R)-2,3-dihydroxy-3-methylpentanoate (2,3-dihydroxy-3-methylvalerate) into 2-oxo-3-methylpentanoate (2-oxo-3-methylvalerate) and of (2R)-2,3-dihydroxy-3-methylbutanoate (2,3-dihydroxyisovalerate) into 2-oxo-3-methylbutanoate (2-oxoisovalerate), the penultimate precursor to L-isoleucine and L-valine, respectively.
  Evidence for the pathway: by sequence model

Pathway: L-valine biosynthesis (amino-acid biosynthesis) in Yersinia pseudotuberculosis serotype O:3 (strain YPIII).
